Biosynthesis of steroids in an organism that the file does not name
Subsystem of Published model iSyn669, a genome-scale metabolic model of an organism that the file does not name. It holds 1 reaction.
The model file names no subsystems; reactions are grouped by the subsystem or pathway that their identifiers have in BiGG, VMH, KEGG or MetaCyc, so a group may be only a fragment of its pathway.

1. Homogentisate phytyltransferase, EC 2.5.1.115
   homogentisate + phytyl diphosphate => 2-methyl-6-phytylquinol + CO2 + diphosphate  (cell)